Pentose phosphate pathway in Shewanella sp. (strain ANA-3)

Class: Carbohydrate degradation

Sub-pathway: D-ribose 5-phosphate from D-ribulose 5-phosphate (non-oxidative stage)
Step 1 of 1: Ribose-5-phosphate isomerase A, gene rpiA (Shewana3_0978), UniProt A0KTU4, EC 5.3.1.6
  aldehydo-D-ribose 5-phosphate = D-ribulose 5-phosphate [RHEA:14657]
  Evidence for the pathway: by sequence model

Sub-pathway: D-glyceraldehyde 3-phosphate and beta-D-fructose 6-phosphate from D-ribose 5-phosphate and D-xylulose 5-phosphate (non-oxidative stage)
Step 2 of 3: Transaldolase, gene tal (Shewana3_3147), UniProt A0L002, EC 2.2.1.2
  D-sedoheptulose 7-phosphate + D-glyceraldehyde 3-phosphate = D-erythrose 4-phosphate + beta-D-fructose 6-phosphate [RHEA:17053]
  Location: Cytoplasm
  Evidence for the pathway: by sequence model
